Reactions and enzymes of one metabolic pathway
1. 4-carboxy-2-hydroxymuconate semialdehyde hemiacetal + NADP+ = 2-oxo-2H-pyran-4,6-dicarboxylate + NADPH + H+
   enzyme: 2-hydroxy-4-carboxymuconate semialdehyde hemiacetal dehydrogenase (EC 1.1.1.312)
   note: R04278 (NADH); natural substrates
   ids: KEGG R04279; MetaCyc 1.2.1.45-RXN; BRENDA BR29405,BS387424
2. 3,4-dihydroxybenzoate + O2 = 4-carboxy-2-hydroxymuconate semialdehyde
   enzyme: protocatechuate 4,5-dioxygenase (EC 1.13.11.8)
   note: natural substrates
   ids: KEGG R01632; MetaCyc PROTOCATECHUATE-45-DIOXYGENASE-RXN; BRENDA BR40467
3. 2-hydroxy-4-oxobutane-1,2,4-tricarboxylate = (1E,3E)-4-hydroxybuta-1,3-diene-1,2,4-tricarboxylate + H2O
   enzyme:  (EC 4.2.1); 4-oxalomesaconate hydratase (EC 4.2.1.83)
   note: natural substrates
   ids: KEGG R04399; MetaCyc RXN-2463; BRENDA BR48332,BS429677
4. 4-carboxy-4-hydroxy-2-oxoadipate = oxaloacetate + pyruvate
   enzyme: 4-hydroxy-4-methyl-2-oxoglutarate aldolase (EC 4.1.3.17) [Saccharomyces cerevisiae S288C YER010C; Arabidopsis thaliana At3g02770, At5g16450, At5g56260]; 4-carboxy-4-hydroxy-2-oxoadipate aldolase (EC 4.1.3.B3)
   note: natural substrates
   ids: KEGG R00350; MetaCyc RXN-2464; SABIO-RK 823; BRENDA BR49932
5. 2-Hydroxy-2-hydropyrone-4,6-dicarboxylate <=> 4-Carboxy-2-hydroxymuconate semialdehyde
   enzyme: no enzyme assigned
   note: tautomeric equilibrium; natural substrates
   ids: KEGG R04489; MetaCyc R107-RXN
6. 2-oxo-2H-pyran-4,6-dicarboxylate + H2O = (1E)-4-oxobut-1-ene-1,2,4-tricarboxylate
   enzyme: 2-pyrone-4,6-dicarboxylate lactonase (EC 3.1.1.57)
   note: natural substrates
   ids: KEGG R04277; MetaCyc RXN-2462; BRENDA BR47925
7. oxaloacetate = pyruvate + CO2
   enzyme: oxaloacetate decarboxylase (EC 4.1.1.112) [Homo sapiens FAHD1; Mus musculus Fahd1; Saccharomyces cerevisiae S288C YER010C; Escherichia coli K-12 eda; Arabidopsis thaliana At3g02770, At5g16450, At5g56260; Bacillus subtilis subsp. subtilis str. 168 yisK]; phosphoenolpyruvate carboxykinase (GTP) (EC 4.1.1.32) [Homo sapiens PCK1, PCK2; Mus musculus Pck1, Pck2]; 4-hydroxy-2-oxoheptanedioate aldolase (EC 4.1.2.52); 4-Hydroxy-2-oxoglutarate aldolase (EC 4.1.3.16) [Homo sapiens HOGA1; Mus musculus Hoga1]; 4-hydroxy-4-methyl-2-oxoglutarate aldolase (EC 4.1.3.17) [Saccharomyces cerevisiae S288C YER010C; Arabidopsis thaliana At3g02770, At5g16450, At5g56260]; 4-hydroxy-2-oxovalerate aldolase (EC 4.1.3.39) [Escherichia coli K-12 mhpE]; (4S)-4-hydroxy-2-oxoglutarate aldolase (EC 4.1.3.42) [Escherichia coli K-12 eda]; 4-hydroxy-2-oxohexanoate aldolase (EC 4.1.3.43); cystathionine gamma-lyase (EC 4.4.1.1) [Homo sapiens CTH; Mus musculus Cth; Saccharomyces cerevisiae S288C CYS3; Arabidopsis thaliana DES1; Bacillus subtilis subsp. subtilis str. 168 mccB]; oxaloacetate decarboxylase (Na+ extruding) (EC 7.2.4.2); malate dehydrogenase (oxaloacetate-decarboxylating) (EC 1.1.1.38) [Homo sapiens ME2; Mus musculus Me2; Saccharomyces cerevisiae S288C MAE1; Escherichia coli K-12 maeA; Bacillus subtilis subsp. subtilis str. 168 mleA, maeA, malS]; malate dehydrogenase (oxaloacetate-decarboxylating) (NADP+) (EC 1.1.1.40) [Homo sapiens ME3, ME1; Mus musculus Me3, Me1; Escherichia coli K-12 maeB; Arabidopsis thaliana NADP-ME1, NADP-ME2, NADP-ME3, NADP-ME4; Bacillus subtilis subsp. subtilis str. 168 ytsJ]
   note: natural substrates
   ids: KEGG R00217; MetaCyc OXALODECARB-RXN; SABIO-RK 149; BRENDA BR289
8. (1E)-4-oxobut-1-ene-1,2,4-tricarboxylate = (1E,3E)-4-hydroxybuta-1,3-diene-1,2,4-tricarboxylate
   enzyme: 4-oxalomesaconate tautomerase (EC 5.3.2.8)
   note: natural substrates
   ids: KEGG R07839; MetaCyc RXN-9983; BRENDA BR49625
Gene names in square brackets are Swiss-Prot proteins with that EC number.

Pathway: protocatechuate degradation I (meta-cleavage pathway) (MetaCyc pathway; reactions matched in BKMS-react)